Sucrose
Spodoptera littoralis, Comparative Toxicogenomics Database, MeSH D013395

Effects on cell and tissue processes:
- Sucrose inhibits the reaction [alpha-xenorhabdolysin, Xenorhabdus nematophila results in increased positive regulation of cytolysis], in Hemocytes (PMID 12441337)
